Schematic model of the regulation of intestinal homeostasis by the IL-22/STAT3 pathway in IECs
A Molecular Link Between Interleukin 22 and Intestinal Mucosal Wound Healing. Xiaoyan Sun, et al. Adv Wound Care (New Rochelle). 2012 Dec;1(6):231-237. PMC3623586, F2

Schematic model of the regulation of intestinal homeostasis by the IL-22/STAT3 pathway in IECs. In the intestine, both innate and adaptive immune cells are capable of producing IL-22 in response to various stimuli. For instance, NKp46+ cells present in the mucosa-associated lymphoid tissue are the major innate source of IL-22. On binding to its heterodimeric receptor complex, IL-22R1 and IL-10R2, IL-22 activates the JAK1 and Tyk2 tyrosine kinases, thus leading to the phosphorylation of STAT3. The active STAT3 then translocates to the nucleus, where it regulates gene expression, which subsequently contributes to the suppression of intestinal inflammation, induces the expression of mucus-associated proteins and the restitution of mucus-producing goblet cells, and enhances the motility of IECs in the process of mucosal wound healing. NK, natural killer; JAK kinases, Janus kinases; IECs, intestinal epithelial cells.

Possible Homo sapiens genes, matched automatically to the figure's text: IL22, STAT3, TYK2
